Kinetic measurements of one enzymatic reaction
Escherichia coli: beta-galactosidase (EC 3.2.1.23), lacZ (P00722). Source: The beta-galactosidase (Escherichia coli) reaction is partly facilitated by interactions of His-540 with the C6 hydroxyl of galactose (PMID 8662937).
  - forward direction; pH 7, 25 °C; Km(p-Nitrophenyl beta-D-galactopyranoside 6-phosphate) 4.1e-05 M, kcat/Km(p-Nitrophenyl beta-D-galactopyranoside 6-phosphate) 2.2e+06 M^-1 s^-1, concentration(p-Nitrophenyl beta-D-galactopyranoside 6-phosphate) 0.002 M, kcat 90 s^-1
  - forward direction
Escherichia coli: 6-phospho-beta-glucosidase (EC 3.2.1.86).
  - forward direction; rate law Michaelis-Menten; recombinant; pH 7.5, 25 °C; Km(p-Nitrophenyl beta-D-galactopyranoside 6-phosphate) 0.0025 M, kcat/Km(p-Nitrophenyl beta-D-galactopyranoside 6-phosphate) 3000 M^-1 s^-1, kcat 7 s^-1
Lactobacillus casei: 6-phospho-beta-galactosidase (EC 3.2.1.85).
  - forward direction; rate law Michaelis-Menten; recombinant; pH 7.5, 25 °C; Km(p-Nitrophenyl beta-D-galactopyranoside 6-phosphate) 0.0002 M, kcat/Km(p-Nitrophenyl beta-D-galactopyranoside 6-phosphate) 3.4e+04 M^-1 s^-1, kcat 7 s^-1
Lactococcus lactis subsp. lactis: 6-phospho-beta-galactosidase (EC 3.2.1.85).
  - forward direction; rate law Michaelis-Menten; recombinant; pH 7.5, 25 °C; Km(p-Nitrophenyl beta-D-galactopyranoside 6-phosphate) 9e-05 M, kcat 22 s^-1, kcat/Km(p-Nitrophenyl beta-D-galactopyranoside 6-phosphate) 2.47e+05 M^-1 s^-1
Lactococcus lactis subsp. lactis: 6-phospho-beta-galactosidase (EC 3.2.1.85), lacG (P11546). Source: Engineering the active center of the 6-phospho-beta-galactosidase from Lactococcus lactis (PMID 10906347).
  - forward direction; recombinant; pH 7.5, 22 °C; Km(p-Nitrophenyl beta-D-galactopyranoside 6-phosphate) 0.00039 ± 0.0001 M, kcat/Km(p-Nitrophenyl beta-D-galactopyranoside 6-phosphate) 3.167 ± 1.5 M^-1 s^-1, kcat 0.001185 ± 0.0001427 s^-1, concentration(p-Nitrophenyl beta-D-galactopyranoside 6-phosphate) 4e-05 to 0.002 M
  - forward direction
Staphylococcus aureus: 6-phospho-beta-galactosidase (EC 3.2.1.85).
  - forward direction; rate law Michaelis-Menten; recombinant; pH 7.5, 25 °C; Km(p-Nitrophenyl beta-D-galactopyranoside 6-phosphate) 0.0003 M, kcat/Km(p-Nitrophenyl beta-D-galactopyranoside 6-phosphate) 5.9e+04 M^-1 s^-1, kcat 18 s^-1

Reaction: H2O + p-Nitrophenyl beta-D-galactopyranoside 6-phosphate <-> D-Galactose 6-phosphate + p-Nitrophenol (SABIO-RK)
MetaNetX Reaction: MNXR134032